MNXR194204: reaction in the MetaNetX namespace

Reaction: (5Z,8Z,11Z,14Z)-eicosatetraenoate (MNXM1107770) + L-serine (MNXM737787) = N-(5Z,8Z,11Z,14Z-eicosatetraenoyl)-L-serine (MNXM63648) + H2O (WATER)
Mass and charge balanced.

The same reaction in each source database:
- Rhea 64116: N-(5Z,8Z,11Z,14Z-eicosatetraenoyl)-L-serine + H2O = (5Z,8Z,11Z,14Z)-eicosatetraenoate + L-serine
